Reaction: NAD+ + Threonate <-> NADH + H+ + 3-Dehydro-L-threonate (SABIO-RK)

Homo sapiens: L-gulonate 3-dehydrogenase (EC 1.1.1.45), CRYL1 (Q9Y2S2). Source: Structural and functional characterization of rabbit and human L-gulonate 3-dehydrogenase (PMID 15809331).
  - NAD+ + Threonate => 3-Dehydro-L-threonate + NADH + H+; tissue liver; rate law Michaelis-Menten; recombinant; pH 7, 25 °C; concentration(NAD+) 0.001 M, Vmax 1.667e-06 mol s^-1 g^-1, Km(Threonate) 0.0021 M
Oryctolagus cuniculus: L-gulonate 3-dehydrogenase (EC 1.1.1.45), CRYL1 (P14755). Source: Structural and functional characterization of rabbit and human L-gulonate 3-dehydrogenase (PMID 15809331).
  - NAD+ + Threonate => 3-Dehydro-L-threonate + NADH + H+; tissue liver; rate law Michaelis-Menten; pH 7, 25 °C; Km(Threonate) 0.0029 M, Vmax 1.667e-06 mol s^-1 g^-1, concentration(NAD+) 0.001 M
  - NAD+ + Threonate => 3-Dehydro-L-threonate + H+ + NADH; tissue lens; rate law Michaelis-Menten; recombinant; pH 7, 25 °C; concentration(NAD+) 0.001 M, Vmax 2e-06 mol s^-1 g^-1, Km(Threonate) 0.0012 M